Disease: Cancer of the anal canal
KEGG disease H00044
Category: Cancer

Squamous cell carcinoma of the anal canal accounts for 1.5 per cent of all digestive system cancers in the USA, with an estimated 4,660 new cases and 660 deaths in 2006. Epidemiological and molecular-biology studies have now shown that sexually transmitted infection with human papillomavirus (HPV) is the most important aetiological agent. Human immunodeficiency virus (HIV) infection is also associated with anal cancer. HPV infection is transient in most immunocompetent individuals, but HIV-positive patients have evidence of persistent HPV infection within the anal canal. Current data suggest that mutations in p53, DCC and APC tumor suppressor genes contribute to the stepwise progression of anal squamous cell carcinoma in immunocompetent individuals.

Genes
* p53 (mutation) (tumor protein p53)
* DCC (mutation) (DCC netrin 1 receptor)
* APC (mutation) (APC regulator of Wnt signaling pathway)

Pathogens
* Human papillomavirus type 16
* Human papillomavirus type 18

Pathways
* Human papillomavirus infection (hsa05165)

Drugs
* Recombinant adsorbed quadrivalent human papillomavirus virus-like particle vaccine
* Human papillomavirus 9-valent vaccine, recombinant
* Retifanlimab

Classification
* Human diseases in ICD-11 classification > 02 Neoplasms > Malignant neoplasms, except primary neoplasms of lymphoid, haematopoietic, central nervous system or related tissues > Malignant neoplasms, stated or presumed to be primary, of specified sites, except of lymphoid, haematopoietic, central nervous system or related tissues > Malignant neoplasms of digestive organs > Malignant neoplasms of intestine > 2C00  Malignant neoplasms of anus or anal canal

Cross-references
* ICD-11: 2C00
* MeSH: D001005

References
* Gervaz P et al. Molecular biology of squamous cell carcinoma of the anus. Br J Surg 93:531-8 (2006) PMID:16607677 [gene, carcinogen, tumor type]
* Gervaz P et al. Squamous cell carcinoma of the anus: another sexually transmitted disease. Swiss Med Wkly 133:353-9 (2003) PMID:12947531 [gene, carcinogen]
* Severson J et al. Human papillomavirus infections: epidemiology, pathogenesis, and therapy. J Cutan Med Surg 5:43-60 (2001) PMID:11281434 [carcinogen]
* Daling JR et al. Cigarette smoking and the risk of anogenital cancer. Am J Epidemiol 135:180-9 (1992) PMID:1311142
* Owens SR and Greenson JK. Immunohistochemical staining for p63 is useful in the diagnosis of anal squamous cell carcinomas. Am J Surg Pathol 31:285-90 (2007) PMID:17255774 [marker]
* Indinnimeo M et al. CEA, TPA, CA 19-9, SCC and CYFRA at diagnosis and in the follow-up of anal canal tumors. Int Surg 82:275-9 (1997) PMID:9372374
